Reaction: O2 + D-Galactose <-> D-Galacto-hexodialdose + H2O2 (SABIO-RK)

Aspergillus nidulans: galactose oxidase (EC 1.1.3.9). Source: Structure and mechanism of galactose oxidase. The free radical site (PMID 7929198).
  D-Galactose + O2 => H2O2 + D-Galacto-hexodialdose; rate law Michaelis-Menten; recombinant; pH 7, 25 °C; concentration(unknown compound) 5.3e-10 to 3.12e-09 M, kcat/Km(D-Galactose) 48.1 ± 4.5 M^-1 s^-1, Km(D-Galactose) 0.0717 ± 0.0077 M, kcat 3420 ± 100 s^-1, concentration(D-Galactose) 0.0025 to 0.2 M
  O2 + D-Galactose => H2O2 + D-Galacto-hexodialdose
Gibberella zeae: galactose oxidase (EC 1.1.3.9).
  O2 + D-Galactose => H2O2 + D-Galacto-hexodialdose; rate law Michaelis-Menten; pH 7, 22 °C; Km(D-Galactose) 0.24 M, concentration(unknown compound) 0.00025 katal l^-1
  O2 + D-Galactose => D-Galacto-hexodialdose + H2O2; pH 6.9, 26 °C; Km(D-Galactose) 0.021 M, concentration(D-Galactose) 0.0025 to 0.33 M
Gibberella zeae: galactose oxidase (EC 1.1.3.9), GAOA (P0CS93). Source: Structural and kinetic studies of a series of mutants of galactose oxidase identified by directed evolution (PMID 15047910).
  O2 + D-Galactose => H2O2 + D-Galacto-hexodialdose; cofactor Cu2+; rate law Michaelis-Menten; recombinant; pH 7, 25 °C; concentration(unknown compound) 0.0001625 to 0.001 mg/ml, Km(D-Galactose) 0.068 ± 0.005 M, kcat/Km(D-Galactose) 1.6e+04 ± 1300 M^-1 s^-1, concentration(D-Galactose) 0.01 to 0.7 M, kcat 1090 ± 40 s^-1
  D-Galactose + O2 => H2O2 + D-Galacto-hexodialdose; cofactor Cu2+
  O2 + D-Galactose => D-Galacto-hexodialdose + H2O2; cofactor Cu2+
  D-Galactose + O2 => D-Galacto-hexodialdose + H2O2; cofactor Cu2+
  O2 + D-Galactose => H2O2 + D-Galacto-hexodialdose; cofactor Cu2+
Gibberella zeae: galactose oxidase (EC 1.1.3.9), GAOA (P0CS93). Source: The stacking tryptophan of galactose oxidase: a second-coordination sphere residue that has profound effects on tyrosyl radical behavior and enzyme catalysis (PMID 17385891).
  D-Galactose + O2 => D-Galacto-hexodialdose + H2O2; rate law Michaelis-Menten; recombinant; pH 7, 25 °C; specific enz. activity 0.00535 ± 0.0001117 mol s^-1 g^-1, kcat 503 ± 16.2 s^-1, concentration(unknown compound) 1.16e-10 M, kcat/Km(D-Galactose) 6374 ± 709 M^-1 s^-1, Km(D-Galactose) 0.082 ± 0.0156 M, concentration(D-Galactose) 0.0025 to 0.9075 M
  D-Galactose + O2 => D-Galacto-hexodialdose + H2O2; rate law Michaelis-Menten; recombinant; pH 7, 25 °C; kcat/Km(D-Galactose) 129 ± 14 M^-1 s^-1, kcat 371 ± 43 s^-1, specific enz. activity 0.00161 ± 7.167e-05 mol s^-1 g^-1, concentration(unknown compound) 9.46e-09 M, concentration(D-Galactose) 0.0025 to 0.9075 M, Km(D-Galactose) 2.95 ± 0.4734 M
  D-Galactose + O2 => D-Galacto-hexodialdose + H2O2; rate law Michaelis-Menten; recombinant; pH 7, 25 °C; concentration(D-Galactose) 0.0025 to 0.9075 M, Km(D-Galactose) 1.686 ± 0.4573 M, specific enz. activity 1.817e-05 ± 6.667e-07 mol s^-1 g^-1, kcat/Km(D-Galactose) 1 ± 0.2 M^-1 s^-1, kcat 1.66 ± 0.28 s^-1, concentration(unknown compound) 6.8e-08 M
  O2 + D-Galactose => D-Galacto-hexodialdose + H2O2; rate law Michaelis-Menten; recombinant; pH 7, 25 °C; kcat 0.24 ± 0.004 s^-1, concentration(unknown compound) 2.88e-07 M, concentration(D-Galactose) 0.0025 to 0.9075 M, Km(D-Galactose) 0.045 ± 0.0045 M, kcat/Km(D-Galactose) 5.4 ± 0.3 M^-1 s^-1, specific enz. activity 7.417e-06 ± 3.333e-07 mol s^-1 g^-1
Gibberella zeae: galactose oxidase (EC 1.1.3.9), GAOA (P0CS93). Source: Structure and mechanism of galactose oxidase. The free radical site (PMID 7929198).
  D-Galactose + O2 => D-Galacto-hexodialdose + H2O2; rate law Michaelis-Menten; pH 7, 25 °C; Km(D-Galactose) 0.067 ± 0.0054 M, kcat/Km(D-Galactose) 44.6 ± 5.4 M^-1 s^-1, concentration(unknown compound) 4.1e-10 to 2.45e-09 M, concentration(D-Galactose) 0.0025 to 0.2 M, kcat 2990 ± 110 s^-1